# catsper two p
Organism: Homo sapiens
Source: Surfaceome, functional category of intercellular communication
Parent category: transporter

Members (1):
- TPCN1